Reaction: Hexaglutamyl folate (THF) (MNXM3616) [side 1] = Hexaglutamyl folate (THF) (MNXM3616) [side 2]
Mass and charge balanced. Transport between compartments.
Compounds:
- Hexaglutamyl folate (THF) (MNXM3616; biggM:6thf), C44H51N12O21, charge -7, SMILES NC1=NC2=C(NC(CNC3=CC=C(C(=O)N(C(=O)CCC(N)C(=O)[O-])[C@](C(=O)CCC(N)C(=O)[O-])(C(=O)OC(=O)CCC(N)C(=O)[O-])C(CC(=O)[O-])(C(=O)CCC(N)C(=O)[O-])C(=O)CCC(N)C(=O)[O-])C=C3)CN2)C([O-])=N1

The same reaction in each source database:
- BiGG: Hexaglutamyl folate  (THF) [lysosome] = Hexaglutamyl folate  (THF) [cytosol]
- BiGG: Hexaglutamyl folate  (THF) [cytosol] = Hexaglutamyl folate  (THF) [mitochondrion]
- BiGG: Hexaglutamyl folate  (THF) [model boundary] = Hexaglutamyl folate  (THF) [extracellular]

Names: 6-glutamyl-THF transport, lysosomal; 6-glutamyl-THF transport,m mitochondrial; Hexaglutamyl folate (THF) exchange

Source identifiers: BiGG 6THFtl, BiGG 6THFtm, BiGG EX_6thf_e
MetaNetX MNXR95105
